Pathway: L-tryptophan biosynthesis
Organism: Ectopseudomonas mendocina (strain ymp) (Pseudomonas mendocina)

Class: Amino-acid biosynthesis

Sub-pathway: L-tryptophan from chorismate
Step 2 of 5: Anthranilate phosphoribosyltransferase, gene trpD (Pmen_3945), UniProt A4XZC6, EC 2.4.2.18
  N-(5-phospho-beta-D-ribosyl)anthranilate + diphosphate = 5-phospho-alpha-D-ribose 1-diphosphate + anthranilate [RHEA:11768]
  Cofactors: Mg(2+)
  Function: Catalyzes the transfer of the phosphoribosyl group of 5-phosphorylribose-1-pyrophosphate (PRPP) to anthranilate to yield N-(5'-phosphoribosyl)-anthranilate (PRA).
  Evidence for the pathway: by sequence model
Step 4 of 5: Indole-3-glycerol phosphate synthase, gene trpC (Pmen_3944), UniProt A4XZC5, EC 4.1.1.48
  1-(2-carboxyphenylamino)-1-deoxy-D-ribulose 5-phosphate + H(+) = (1S,2R)-1-C-(indol-3-yl)glycerol 3-phosphate + CO2 + H2O [RHEA:23476]
  Evidence for the pathway: by sequence model
Step 5 of 5: Tryptophan synthase alpha chain, gene trpA (Pmen_0070), UniProt A4XNC8, EC 4.2.1.20
  (1S,2R)-1-C-(indol-3-yl)glycerol 3-phosphate + L-serine = D-glyceraldehyde 3-phosphate + L-tryptophan + H2O [RHEA:10532]
  Function: The alpha subunit is responsible for the aldol cleavage of indoleglycerol phosphate to indole and glyceraldehyde 3-phosphate.
  Evidence for the pathway: by sequence model
